Relations of Homo sapiens LINC00448 in Comparative Toxicogenomics Database, through Pathway Commons

LINC00448 is affected by aflatoxin B1 [PMID 30157460]; benzo[e]pyrene [PMID 30157460]; methapyrilene [PMID 30157460].